Ortholog: SMC5-SMC6 complex localization factor protein 1
KEGG ortholog K26126
Symbol: SLF1

Pathways
* Homologous recombination (map03440)

Genes in model organisms
* Homo sapiens (human): SLF1
* Rattus norvegicus (rat): Slf1
